# Signaling by Plasminogen Activator
Organism: Homo sapiens
Source: CellPhoneDB v5

Ligand -> receptor pairs (+ joins subunits):
- PLAU -> PLAUR (ligand-receptor)
- PLAUR -> ITGB1+ITGA4 (receptor-receptor; PMID 11053440)
- PLAUR -> ITGAV+ITGB3 (receptor-receptor; PMID 11053440, 15863511)

Ligand-side genes: PLAU (Urokinase-type plasminogen activator); PLAUR (Urokinase plasminogen activator surface receptor)
Receptor genes: ITGA4 (Integrin alpha-4); ITGAV (Integrin alpha-V); ITGB1 (Integrin beta-1); ITGB3 (Integrin beta-3); PLAUR (Urokinase plasminogen activator surface receptor)